# protein BANP
KEGG ortholog K27864
Symbol: BANP

[Functional classification]
* KEGG Orthology (KO) > Brite Hierarchies > Protein families: genetic information processing > Chromosome and associated proteins
* Chromosome and associated proteins > Eukaryotic type > Histone modification proteins > HDAC complexes > Other HDAC associated proteins

[Genes in model organisms]
* Homo sapiens (human): BANP
* Mus musculus (house mouse): Banp
* Rattus norvegicus (rat): Banp
* Danio rerio (zebrafish): banp

[References]
* Rampalli S et al. Tumor suppressor SMAR1 mediates cyclin D1 repression by recruitment of the SIN3/histone deacetylase 1 complex. Mol Cell Biol 25:8415-29 (2005) PMID:16166625
